Organism: Shewanella sediminis (strain HAW-EB3)

Sub-pathway: 5-amino-1-(5-phospho-D-ribosyl)imidazole from N(2)-formyl-N(1)-(5-phospho-D-ribosyl)glycinamide
Step 2 of 2: Phosphoribosylformylglycinamidine cyclo-ligase, gene purM (Ssed_1845), UniProt A8FUD3, EC 6.3.3.1
  2-formamido-N(1)-(5-O-phospho-beta-D-ribosyl)acetamidine + ATP = 5-amino-1-(5-phospho-beta-D-ribosyl)imidazole + ADP + phosphate + H(+) [RHEA:23032]
  Location: Cytoplasm
  Evidence for the pathway: by sequence model

Sub-pathway: 5-formamido-1-(5-phospho-D-ribosyl)imidazole-4-carboxamide from 5-amino-1-(5-phospho-D-ribosyl)imidazole-4-carboxamide (10-formyl THF route)
Step 1 of 1: Bifunctional purine biosynthesis protein PurH, gene purH (Ssed_0444), UniProt A8FQD4, EC 2.1.2.3, 3.5.4.10
  (6R)-10-formyltetrahydrofolate + 5-amino-1-(5-phospho-beta-D-ribosyl)imidazole-4-carboxamide = 5-formamido-1-(5-phospho-D-ribosyl)imidazole-4-carboxamide + (6S)-5,6,7,8-tetrahydrofolate [RHEA:22192]
  IMP + H2O = 5-formamido-1-(5-phospho-D-ribosyl)imidazole-4-carboxamide [RHEA:18445]
  Evidence for the pathway: by sequence model

Sub-pathway: IMP from 5-formamido-1-(5-phospho-D-ribosyl)imidazole-4-carboxamide
Step 1 of 1: Bifunctional purine biosynthesis protein PurH, gene purH (Ssed_0444), UniProt A8FQD4, EC 2.1.2.3, 3.5.4.10
  (6R)-10-formyltetrahydrofolate + 5-amino-1-(5-phospho-beta-D-ribosyl)imidazole-4-carboxamide = 5-formamido-1-(5-phospho-D-ribosyl)imidazole-4-carboxamide + (6S)-5,6,7,8-tetrahydrofolate [RHEA:22192]
  IMP + H2O = 5-formamido-1-(5-phospho-D-ribosyl)imidazole-4-carboxamide [RHEA:18445]
  Evidence for the pathway: by sequence model

Pathway: IMP biosynthesis via de novo pathway (purine metabolism) in Shewanella sediminis (strain HAW-EB3).
